N-acetylneuraminate degradation in Aliivibrio salmonicida (strain LFI1238) (Vibrio salmonicida (strain LFI1238))

Class: Amino-sugar metabolism

Sub-pathway: D-fructose 6-phosphate from N-acetylneuraminate
Step 5 of 5: Glucosamine-6-phosphate deaminase, gene nagB (VSAL_I2812), UniProt B6EN78, EC 3.5.99.6
  alpha-D-glucosamine 6-phosphate + H2O = beta-D-fructose 6-phosphate + NH4(+) [RHEA:12172]
  Regulation: Allosterically activated by N-acetylglucosamine 6-phosphate (GlcNAc6P).
  Evidence for the pathway: by sequence model
